Terpenoid biosynthesis in Cananga odorata (Ylang-ylang tree) (Uvaria odorata)

Class: Secondary metabolite biosynthesis

Member: Monoterepene synthase TPS1, chloropastic, gene TPS1, UniProt A0A7G5KLV0, EC 4.2.3.115, 4.2.3.-, 4.2.3.177
  (2E)-geranyl diphosphate => beta-thujene + diphosphate [RHEA:54072] PMID:25956881
  (2E)-geranyl diphosphate => sabinene + diphosphate [RHEA:68636] PMID:25956881
  (2E)-geranyl diphosphate => beta-pinene + diphosphate [RHEA:25666] PMID:25956881
  (2E)-geranyl diphosphate => alpha-terpinene + diphosphate [RHEA:32563] PMID:25956881
  Cofactors: Mg(2+)
  Location: Plastid, chloroplast
  Function: Monoterpene synthase involved in the biosynthesis of volatile organic compounds (PubMed:25956881). Mediates the conversion of (2E)-geranyl diphosphate (GPP) into beta-thujene, sabinene, beta-pinene and alpha-terpinene (PubMed:25956881). Does not use (2E,6E)-farnesyl diphosphate (FPP) as substrate (PubMed:25956881).
  Evidence for the pathway: curator inference
Member: Sesquiterpene synthase TPS2, gene TPS2, UniProt A0A7G5KLV1, EC 4.2.3.127, 4.2.3.128, 4.2.3.-
  (2E,6E)-farnesyl diphosphate => beta-ylangene + diphosphate [RHEA:69775] PMID:25956881
  (2E,6E)-farnesyl diphosphate => beta-copaene + diphosphate [RHEA:33111] PMID:25956881
  (2E,6E)-farnesyl diphosphate => beta-cubebene + diphosphate [RHEA:32019] PMID:25956881
  Cofactors: Mg(2+)
  Location: Cytoplasm
  Evidence for the pathway: curator inference
Member: Sesquiterpene synthase TPS3, gene TPS3, UniProt A0A7G5KLV2, EC 4.3.2.-
  (2E,6E)-farnesyl diphosphate => (1S,5S,6R)-alpha-bergamotene + diphosphate [RHEA:31427] PMID:25956881
  Cofactors: Mg(2+)
  Location: Cytoplasm
  Function: Sesquiterpene synthase involved in the biosynthesis of volatile organic compounds (PubMed:25956881). Mediates the conversion of (2E,6E)-farnesyl diphosphate (FPP) into alpha-bergamotene (PubMed:25956881). Does not use (2E)-geranyl diphosphate (GPP) as substrate (PubMed:25956881).
  Evidence for the pathway: curator inference
Member: Monoterpene synthase TPS4, chloroplastic, gene TPS4, UniProt A0A7G5KLV3, EC 3.1.7.11
  (2E)-geranyl diphosphate + H2O => (2E)-geraniol + diphosphate [RHEA:32679] PMID:25956881
  Cofactors: Mg(2+)
  Location: Plastid, chloroplast
  Function: Monoterpene synthase involved in the biosynthesis of volatile organic compounds (PubMed:25956881). Mediates the conversion of (2E)-geranyl diphosphate (GPP) into the acyclic monoterpene, geraniol (PubMed:25956881). Does not use (2E,6E)-farnesyl diphosphate (FPP) as substrate (PubMed:25956881).
  Evidence for the pathway: curator inference
